# T-box(Leu) regulon

Organism: Bacillus halodurans C-125
Source: RegPrecise 3
Regulator type: RNA regulatory element
Size: 8 genes in 2 operons
Method: comparative genomics reconstruction; positions are relative to the first gene's start codon

Regulated operons:
Operon ilvB-ilvH-ilvC-leuA-leuB-leuC-leuD
  Element: TTTTAACACGTTGAA... at -362 (score 115.7)
  ilvB (BH3061): Acetolactate synthase large subunit (EC 2.2.1.6)
  ilvH (BH3060): Acetolactate synthase small subunit (EC 2.2.1.6)
  ilvC (BH3059): Ketol-acid reductoisomerase (EC 1.1.1.86)
  leuA (BH3058): 2-isopropylmalate synthase (EC 2.3.3.13)
  leuB (BH3057): 3-isopropylmalate dehydrogenase (EC 1.1.1.85)
  leuC (BH3056): 3-isopropylmalate dehydratase large subunit (EC 4.2.1.33)
  leuD (BH3055): 3-isopropylmalate dehydratase small subunit (EC 4.2.1.33)
Operon leuS
  Element: TGAAAAAACAGTGAC... at -391 (score 116.6)
  leuS (BH3281): Leucyl-tRNA synthetase (EC 6.1.1.4)

Biological process: Amino acid metabolism
Effector: Leu-tRNA
Regulator family: RF00230
Regulog: T-box(Leu) - Bacillales
